Relations of Homo sapiens CXCR4 in PhosphoSitePlus, through Pathway Commons

CXCR4 has its phosphorylation controlled by GRK6 [PMID 10521508, 12032308, 14704365, 19116316, 19276368, 19651622 and 18 more]; PIM1 [PMID 16357147, 19687226, 20048153, 21712546, 23186163, 24632620 and 9 more]; PRKCD [PMID 19116316, 19276368, 19651622, 20048153, 20068231, 20071362 and 15 more].
CXCR4 has its state changed by GRK6 [PMID 10521508, 12032308, 14704365, 19116316, 19276368, 19651622 and 18 more].